# chemotaxis protein CheC
KEGG ortholog K03410
Symbol: cheC

## Pathways
- Bacterial chemotaxis (map02030)

## Functional classification
- KEGG Orthology (KO) > Brite Hierarchies > Protein families: signaling and cellular processes > Bacterial motility proteins
- Bacterial motility proteins > Flagellar system > Chemotaxis proteins > Two component system proteins

## Genes in model organisms
- Bacillus subtilis subsp. subtilis 168: cheC

## Cross-references
- COG: COG1776

## References
- Szurmant H et al. Bacillus subtilis CheC and FliY are members of a novel class of CheY-P-hydrolyzing proteins in the chemotactic signal transduction cascade. J Biol Chem 279:21787-92 (2004) doi:10.1074/jbc.M311497200
- Miller LD et al. Diversity in bacterial chemotactic responses and niche adaptation. Adv Appl Microbiol 66:53-75 (2009) doi:10.1016/S0065-2164(08)00803-4
